Regulon: TPP regulon
Species: Shewanella loihica PV-4
Database: RegPrecise 3
Biological process: Thiamine biosynthesis
Effector: Thiamine pyrophosphate
Regulator family: RF00059
Regulog: TPP - Shewanellaceae
Regulator type: RNA regulatory element
Size: 10 genes in 2 operons
Method: comparative genomics reconstruction; positions are relative to the first gene's start codon

Regulated operons:
Operon omp_thi-ykoF-pnuT-thiK
  Element: GCCTCGCCAAGGGGT... at -192 (score 69.4)
  omp_thi (Shew_1735): predicted thiamin-specific outer membrane transporter, TonB-dependent
  ykoF (Shew_1736): Thiamin/hydroxymethyl pyrimidine-binding YkoF, putative
  pnuT (Shew_1737): Predicted thiamin transporter PnuT
  thiK (Shew_1738): predicted thiamine kinase, aminoglycoside phosphotransferase family
Operon thiC-thiDE-thiF-thiS-thiG-thiH
  Element: GCCCCTCTTGTCGGA... at -277 (score 68.1)
  thiC (Shew_2096): Phosphomethylpyrimidine synthase
  thiDE (Shew_2095): Phosphomethylpyrimidine kinase (EC 2.7.4.7) / Thiamin-phosphate pyrophosphorylase (EC 2.5.1.3)
  thiF (Shew_2094): Sulfur carrier protein adenylyltransferase ThiF
  thiS (Shew_2093): Sulfur carrier protein ThiS
  thiG (Shew_2092): Thiazole synthase
  thiH (Shew_2091): 2-iminoacetate synthase (EC 1.3.99.n2)
